acetylcholinesterase (Yt blood group)
Class: enzyme
Family: Acetylcholine turnover; Hydrolases & Lipases
Genes: human ACHE; mouse Ache; rat Ache

Ligands:
Approved drug: anivecrine (inhibitor, inhibition; pIC50 6.4; human)
Approved drug: donepezil (inhibitor, inhibition, selective; pIC50 7.7-8.3; human; PMID 16570913, 8039548, 1738151)
Approved drug: echothiophate (inhibitor, inhibition; human)
Approved drug: edrophonium (inhibitor, inhibition; pKi 6.7; human; PMID 9301662)
Approved drug: galantamine (inhibitor, inhibition; pIC50 6.3; human; PMID 12182861)
Approved drug: huperzine A (inhibitor, inhibition; pKd 7.8; human; PMID 33570950)
Approved drug: neostigmine (inhibitor, inhibition; pIC50 7.3; human; PMID 17888667)
Approved drug: physostigmine (inhibitor, inhibition, family selective; pIC50 7.6-7.8; human; PMID 16570913)
Approved drug: pralidoxime (inhibitor, inhibition; pIC50 3.1; human; PMID 21215642)
Approved drug: pyridostigmine (inhibitor, inhibition; pIC50 6.4; human; PMID 20627738)
Approved drug: rivastigmine (inhibitor, inhibition; pIC50 5.4; human; PMID 16570913)
Approved drug: tacrine (inhibitor, inhibition; pKi 7.5; human; PMID 18479118)
(-)-isatispironeol A (inhibitor, inhibition; pIC50 6.2; human; PMID 36758886)
BW284C51 (inhibitor, inhibition, selective; pIC50 7.7; human; PMID 12675140)
apigenin (inhibitor, inhibition; pIC50 7.9; human)
compound 2f [Jiang et al., 2018] (inhibitor, inhibition; pIC50 8.2; human; PMID 29541355)
donecopride (inhibitor, inhibition; pIC50 7.8; human; PMID 25157130)
AChE reactivator 2 (pIC50 5.6; human; PMID 30125110)